Pathway figure: Intrinsic and extrinsic pathways of neutrophil apoptosis
Paper: Inflammation Resolution and the Induction of Granulocyte Apoptosis by Cyclin-Dependent Kinase Inhibitor Drugs. Jennifer A. Cartwright, et al. Front Pharmacol. 2019;10:55. PMC6389705, Figure 1
Candidate Homo sapiens genes, from OCR of the figure and alias matching: TNF, FADD, TRADD, BID

Caption: Schematic diagram of intrinsic and extrinsic pathways of neutrophil apoptosis. The intrinsic pathway is instigated when apoptotic proteins outweigh antiapoptotic proteins of the Bcl-2 family and trigger mitochondrial outer membrane permeability (MOMP). The resulting release of cytochrome C, ATP and apoptotic protease activating factor-1 (APAF-1) activates caspase 9 and subsequently caspase 3. Mitochondria also release a second mitochondrial-derived activator of caspases (SMAC), which inhibits the inhibitor of apoptosis (IAP) and thereby enhances apoptosis. Cyclin dependent kinase inhibitors (CDKI) down regulate Mcl-1 of the Bcl-2 proteins, thereby initiating the first step of this pathway. The extrinsic pathway commences with ligation of a death receptor by TNF, Fas ligand or TRAIL. This results in the generation of the death-inducing signaling complex (DISC) cascade and this causes pro-caspase 8 cleavage. Caspase 8 can activate MOMP via cleavage and activation of Bid and can activate caspase 10, and subsequently executioner caspases, typically caspase 3.
